MNXR159900: Very long O-antigen group O:30 ligase

Reaction: Periplasmic lipopolysaccharide group O:30 with a very long O antigen polysaccharide + undecaprenyl diphosphate = Periplasmic O antigen group O:30 polysaccharide with a very long chain length (100 repeat units) + Core oligosaccharide lipid A
Not balanced or not checked.

The same reaction in each source database:
- BiGG OA30LVL (Very long O-antigen group O:30 ligase): H+ + Undecaprenyl diphosphate + Periplasmic lipopolysaccharide group O:30 with a very long O antigen polysaccharide = Core oligosaccharide lipid A + Periplasmic O antigen group O:30 polysaccharide with a very long chain length (100 repeat units)
